UDP-N-acetyl-alpha-D-glucosamine biosynthesis in Schizosaccharomyces pombe (strain 972 / ATCC 24843) (Fission yeast)

Class: Nucleotide-sugar biosynthesis

Sub-pathway: N-acetyl-alpha-D-glucosamine 1-phosphate from alpha-D-glucosamine 6-phosphate (route I)
Step 1 of 2: Glucosamine 6-phosphate N-acetyltransferase, gene gna1, UniProt O13738, EC 2.3.1.4
  D-glucosamine 6-phosphate + acetyl-CoA = N-acetyl-D-glucosamine 6-phosphate + CoA + H(+) [RHEA:10292]
Step 2 of 2: Phosphoacetylglucosamine mutase 2, gene SPAC1296.01c, UniProt Q09770, EC 5.4.2.3
  N-acetyl-alpha-D-glucosamine 1-phosphate = N-acetyl-D-glucosamine 6-phosphate [RHEA:23804]
  Cofactors: Mg(2+)
  Location: Cytoplasm. Nucleus
  Evidence for the pathway: by similarity
Step 2 of 2: Phosphoacetylglucosamine mutase 1, gene SPAC13C5.05c, UniProt Q09687, EC 5.4.2.3
  N-acetyl-alpha-D-glucosamine 1-phosphate = N-acetyl-D-glucosamine 6-phosphate [RHEA:23804]
  Cofactors: Mg(2+)
  Location: Cytoplasm. Nucleus
  Evidence for the pathway: by similarity

Sub-pathway: UDP-N-acetyl-alpha-D-glucosamine from N-acetyl-alpha-D-glucosamine 1-phosphate
Step 1 of 1: Probable UDP-N-acetylglucosamine pyrophosphorylase, gene uap1, UniProt O94617, EC 2.7.7.23
  N-acetyl-alpha-D-glucosamine 1-phosphate + UTP + H(+) = UDP-N-acetyl-alpha-D-glucosamine + diphosphate [RHEA:13509]
  Location: Cytoplasm. Nucleus

Sub-pathway: alpha-D-glucosamine 6-phosphate from D-fructose 6-phosphate
Step 1 of 1: Probable glutamine--fructose-6-phosphate aminotransferase [isomerizing], gene SPBC12C2.11, UniProt Q09740, EC 2.6.1.16
  D-fructose 6-phosphate + L-glutamine = D-glucosamine 6-phosphate + L-glutamate [RHEA:13237]
  Function: Involved in amino sugar synthesis (formation of chitin, supplies the amino sugars of asparagine-linked oligosaccharides of glycoproteins).
